DCX: innate immunity interactions
Curated in InnateDB. Organism: Homo sapiens.

APP physically associates with DCX (physical association). protein array, PMID 21832049